Organism: Bos taurus
Type: enzyme
General function: Involved in cytokine activity
Specific function: Paracrine hormone primarily responsible for maternal recognition of pregnancy. Interacts with endometrial receptors, probably type I interferon receptors, and blocks estrogen receptor expression, preventing the estrogen-induced increase in oxytocin receptor expression in the endometrium. This results in the suppression of the pulsatile endometrial release of the luteolytic hormone prostaglandin F2-alpha, hindering the regression of the corpus luteum (luteolysis) and therefore a return to ovarian cyclicity. This, and a possible direct effect of IFN-tau on prostaglandin synthesis, leads in turn to continued ovarian progesterone secretion, which stimulates the secretion by the endometrium of the nutrients required for the growth of the conceptus. In summary, displays particularly high antiviral and antiproliferative potency concurrently with particular weak cytotoxicity, high antiluteolytic activity and immunomodulatory properties. In contrast with other IFNs, IFN-tau is not virally inducible.

## Associated metabolites
Oxytocin

Protein: Interferon tau-1 (gene IFNT1, UniProt P15696, BMDBP01832, locus 8q15)